lama4 (ZFIN:ZDB-GENE-040724-213)
Organism: Danio rerio
Type: Gene Ontology causal activity model

Annotated activities:
- lama4 acts causally upstream of or within blood vessel morphogenesis [genetic interaction: PMID 16321372]
- lama4 acts causally upstream of or within notochord development [genetic interaction: PMID 16321372]
- lama4 acts causally upstream of or within muscle attachment [genetic interaction: PMID 22859503]
- lama4 acts causally upstream of or within endothelial cell development [genetic interaction: PMID 17646580]